MNXR167640: reaction in the MetaNetX namespace

Reaction: (2E,15Z,18Z,21Z,24Z,27Z)-triacontahexaenoyl-CoA (MNXM145975) + H2O (WATER) = (3R)-hydroxy-(15Z,18Z,21Z,24Z,27Z)-triacontapentaenoyl-CoA (MNXM145999)
Mass and charge balanced.

The same reaction in each source database:
- Rhea 39511: (3R)-hydroxy-(15Z,18Z,21Z,24Z,27Z)-triacontapentaenoyl-CoA = (2E,15Z,18Z,21Z,24Z,27Z)-triacontahexaenoyl-CoA + H2O
